Curated chemical-gene interactions, Comparative Toxicogenomics Database
Organism: Homo sapiens

The compound affects the expression of mRNA:
- BBC3, BCL2, BCL2L1, BCL2L11, CCL17, CCL22, CCL5, CCND1, CCND2, CD40, CD74, CFLAR, CXCL9, CXCR3, CXCR5, ACKR3, GADD45B, MIR155HG, PMAIP1, STAT5A (PMID 24634471)

The compound results in increased expression of protein:
- MYC, RICTOR, RPTOR (PMID 25897075)
- MAF1 (PMID 31645432)

The compound affects the activity of protein:
- NFKB1, RELA (PMID 24634471)

The compound affects the expression of protein:
- BCL2L11 (PMID 24634471)

The compound results in increased activity of protein:
- HSF1 (PMID 34170685)

The compound results in increased phosphorylation of protein:
- NFKBIA (PMID 24634471)

The compound results in increased cleavage of protein:
- PARP1 (PMID 24634471)

Interactions in context:
- [Formaldehyde co-treated with the compound co-treated with benzyloxycarbonylleucyl-leucyl-leucine aldehyde] affects the folding of EPAS1 protein (PMID 35504338)
- [Formaldehyde co-treated with the compound co-treated with benzyloxycarbonylleucyl-leucyl-leucine aldehyde] affects the folding of HIF1A protein (PMID 35504338)
- the compound inhibits the reaction [Thalidomide results in increased degradation of and results in decreased expression of SALL4 protein] (PMID 30067223)

Effects on cell and tissue processes:
- the compound results in increased apoptotic process, in Blood, Tumor Cells, Cultured (PMID 24634471)

Compound: pevonedistat (MeSH C539933)
